Ortholog: norsolorinic acid ketoreductase
KEGG ortholog K17644
Symbol: AFLD, NOR-1
EC: 1.1.1.349

## Reactions catalysed
- (1'S)-Averantin + NADP+ <=> Norsolorinic acid + NADPH + H+ (R10309)

## Pathways
- Aflatoxin biosynthesis (map00254)
- Metabolic pathways (map01100)
- Biosynthesis of secondary metabolites (map01110)

## Modules
- Aflatoxin biosynthesis, malonyl-CoA => aflatoxin B1 (M00937)

## Functional classification
- Enzymes > 1. Oxidoreductases > 1.1  Acting on the CH-OH group of donors > 1.1.1  With NAD+ or NADP+ as acceptor > 1.1.1.349  norsolorinic acid ketoreductase

## Cross-references
- RN: R10309

## References
- Trail F et al. Structural and functional analysis of the nor-1 gene involved in the biosynthesis of aflatoxins by Aspergillus parasiticus. Appl Environ Microbiol 60:4078-85 (1994) PMID:7993094
- Zhou R and Linz JE. Enzymatic function of the nor-1 protein in aflatoxin biosynthesis in Aspergillus parasiticus. Appl Environ Microbiol 65:5639-41 (1999) doi:10.1128/AEM.65.12.5639-5641.1999
